Regulator: DDX11 (DEAD/H-box helicase 11)
Species: Homo sapiens
Database: CollecTRI2
Regulator class: candidate transcription cofactor
Content: signed links from curated resources and from text mining of abstracts (ExTRI2); counts in brackets are statements of an increase or a decrease

Activated targets (2):
- CHEK1 (checkpoint kinase 1): ExTRI2 (2 up, 0 down); PMID 32071282
- FEN1 (flap structure-specific endonuclease 1): ExTRI2; PMID 18499658

Repressed targets (1):
- CDKN1A (cyclin dependent kinase inhibitor 1A): ExTRI2 (0 up, 2 down); PMID 33614480

Targets with no sign in the literature, given a positive sign by the database's default rules (1):
- HFM1 (helicase for meiosis 1): ExTRI2; PMID 21854770
